EC 3.2.1.26: beta-fructofuranosidase (BRENDA) (part 7 of 22)
Reaction: raffinose + H2O = beta-D-fructofuranose + 6-O alpha-D-galactopyranosyl-alpha-D-glucopyranose

Inhibitors (-) (continued):
- Hg2+ (1 mM, 67% inhibition); Limosilactobacillus reuteri [Cuezzo de Gines 2000]
- Hg2+ (1 mM, 93% inhibition of isozyme IT I, 95% inhibition of isozyme IT II); Phyllostachys edulis [Liu 2006]
- Hg2+ (1 mM, complete inhibition); Aspergillus ochraceus [Ghosh 2001]
- Hg2+ (1 mM, complete inhibition of beta-fructofuranosidase activity, 65% inhibition of invertase activity); Bifidobacterium longum subsp. infantis [Warchol 2002]
- Hg2+ (1.7 mM HgCl2, complete inhibition); Lilium longiflorum [Miller 1994]
- Hg2+ (10 mM HgCl2); Prunus persica [Moriguchi 1991]
- Hg2+ (10 mM, no residual activity); Bifidobacterium adolescentis [Omori 2010]
- Hg2+ (2 mM, no residual activity); Thermotoga neapolitana [Dipasquale 2009]
- Hg2+ (44% inhibition at 0.01 mM, 96% inhibition at 1 mM); Phytophthora megasperma [West 1980]
- Hg2+ (5 mM, complete loss of activity); Elsholtzia haichowensis [Liu 2015]
- Hg2+ (65% inhibition at 0.001 mM); Nicotiana tabacum [Weil 1990]
- Hg2+ (HgCl2); Aspergillus japonicus, Corynebacterium glutamicum, Glycine max [Duan 1993, Yamamoto 1986, Chen 1992]
- Hg2+ (inhibits native invertase INVA, invertase INVA expressed in Pichia pastoris under the control of the strong AOX1 promoter, native invertase INVB and native invertase INVB expressed in Pichia pastoris under the control of the strong AOX1 promoter); Zymomonas mobilis [Perez de los Santos 2016]
- Hg2+ (invertase I is more than 2fold more resistant than invertase IIA and IIB); Hordeum vulgare [Obenland 1993]
- Hg2+ (no inhibition of neutral and alkaline invertase); Daucus carota [Lee 1996]
- Hg2+ (strong inhibition); Portulaca oleracea [Abdou 2004]
- HgCl2 (0.1 mM, 48% inhibition; 1 mM, 89% inhibition); Helianthus tuberosus [Szarka 2008]
- HgCl2 (2 mM); Thermotoga neapolitana [Lincoln 2017]
- HgCl2 (does not affect acid invertase activity, 0.05 mM HgCl2 inhibits alkaline invertase activity by about 50%); Pisum sativum [Kim 2010]
- I2; Saccharomyces cerevisiae, Cicer arietinum [Baseer 1971, Asthir 1997]
- I2 (0.004 mM, complete inhibition); Triticum aestivum [Krishnan 1985]
- I2 (0.004 mM, complete inhibition of invertase II, 9% inhibition of invertase I); Avena sativa [Pressey 1980]
- I2 (extracellular enzyme); Saccharomyces cerevisiae [Goldstein 1975]
- Inositol; Tropaeolum majus [Isla 1988]
- invertase inhibitor of Solanum lycopersicum (6.7 nM tomato invertase with 1-2.5 nM inhibitor retains more than 90% invertase activity, 3-4 nM less than 90% activity, 5 nM about 75%, about 6.7 nM about 60% activity, pH 4.9, 37 degrees Celsius, 100 mM sucrose as substrate, proteinaceous functional inhibitor is expressed in leaves, flowers, and green fruit, proteolytically cleaving the invertase); Solanum lycopersicum [Reca 2008]
- INVINH1 (cell wall invertase inhibitor gene name; cell wall invertase inhibitor gene name); Solanum lycopersicum [Li 2012]
- INVINH1 (endogenous tomato invertase inhibitor. Ectopic overexpression of INVINH1 in Arabidopsis thaliana specifically reduces cell wall invertase activity. By contrast, silencing its expression in tomato significantly increases the activity of cell wall invertase without altering activities of cytoplasmic and vacuolar invertases. Elevation of cell wall invertase activity in RNA interference transgenic tomato leads to a prolonged leaf life span involving in a blockage of abscisic acid-induced senescence and an increase in seed weight and fruit hexose level); Solanum lycopersicum [Jin 2009]
- iodoacetamide (5 mM, about 20% inhibition of isozyme IT I, 44% inhibition of isozyme IT II); Phyllostachys edulis [Liu 2006]
- K+; Aspergillus niger [Rubio 1995]
- K+ (2 mM, 79% residual activity); Thermotoga neapolitana [Dipasquale 2009]
- K+ (67.1% residual activity at 10 mM); Aspergillus terreus [Giraldo 2014]
- K+ (strong inhibition); Portulaca oleracea [Abdou 2004]
- K2PtCl3 (non-competitive); Saccharomyces cerevisiae [Baseer 1971]
- KCl (70% residual activity at 0.5 mM); Aspergillus japonicus [Wang 2006]
- lactose; Arthrobacter sp. [Pilgrim 2001]
- lactose (40 mM, 17% inhibition); Tropaeolum majus [Isla 1988]
- Lectins (lectins which bind mannose and glucose, and those which bind oligomers of N-acetylglucosamine); Trametes sanguinea [Quiroga 1995]
- Maleic acid; Ricinus communis [Prado 1985]
- malic acid; Ricinus communis [Prado 1985]
- maltose (80 mM, 40% inhibition); Tropaeolum majus [Isla 1988]
- Man-alpha(1-6)-[Xyl-beta(1-2)]-Man-beta(1-4)-GlcNAc-beta(1-4)-[Fuc-alpha(1-3)]-GlcNAc (pineapple stem bromelain glycopeptide MUXF, complete inhibition); Solanum lycopersicum [Westphal 2003]
- melezitose (40 mM, 10% inhibition); Tropaeolum majus [Isla 1988]
- melibiose (40 mM, 13% inhibition); Tropaeolum majus [Isla 1988]
- Metasilicate; Saccharum officinarum [del Rosario 1977]
- Mg2+; Saccharum officinarum, Aspergillus niger, Elsholtzia haichowensis [Batta 1991, Rubio 1995, Xu 2015]
- Mg2+ (1 mM, 11% inhibition of isozyme IT I, 14% inhibition of isozyme IT II); Phyllostachys edulis [Liu 2006]
- Mg2+ (2 mM, 31.1% loss of activity); Aspergillus terreus [de Almeida 2018a, de Almeida 2018b]
- Mg2+ (5 mM, 23% loss of activity); Elsholtzia haichowensis [Liu 2015]
- Mg2+ (79% residual activity at 10 mM); Aspergillus ochraceus [Guimaraes 2007]
- Mg2+ (MgCl2, inhibition of alkaline invertase no inhibition of neutral invertase); Daucus carota [Lee 1996]
- Mg2+ (about 90% residual activity at 10 mM); Zygosaccharomyces bailii [Arez 2014]
- Mg2+ (slight inhibition); Portulaca oleracea [Abdou 2004]
- Mn2+; Carica papaya, Tropaeolum majus, Ricinus communis, Prunus persica [Lopez 1988, Isla 1988, Prado 1985, Moriguchi 1991]
- Mn2+ (1 mM, 1% inhibition of fructofuranosidase activity); Bifidobacterium longum subsp. infantis [Warchol 2002]
- Mn2+ (MnCl2, inhibition of alkaline invertase no inhibition of neutral invertase); Daucus carota [Lee 1996]
- Mn2+ (strong inhibition); Portulaca oleracea [Abdou 2004]
- MnSO4 (96.12% residual activity at 0.5 mM); Aspergillus japonicus [Wang 2006]
- Mo7O246-; Carica papaya [Lopez 1988]
- MoCl2 (1 mM); Thermotoga maritima [Liebl 1998]
- Monoiodoacetic acid; Vitis vinifera [Ishikawa 1989]
- MoO42- (about 60% residual activity at 10 mM); Zygosaccharomyces bailii [Arez 2014]
- Na+; Aspergillus niger [Rubio 1995]
- Na+ (73% residual activity at 10 mM); Aspergillus ochraceus [Guimaraes 2007]
- Na+ (negatively effected by 0.8 M Na+); Uromyces viciae-fabae [Voegele 2006]
- Na+ (strong inhibition); Portulaca oleracea [Abdou 2004]
- NaBr (62.7% residual activity at 10 mM); Aspergillus terreus [Giraldo 2014]
- NaCl (0.1 M, partial, intracellular enzyme); Saccharomyces cerevisiae [Goldstein 1975]
- NaH2PO4 (67.9% residual activity at 10 mM); Aspergillus terreus [Giraldo 2014]
- NEM; Vitis vinifera [Ishikawa 1989]
- NEM (10 mM, complete inhibition); Aspergillus ochraceus [Ghosh 2001]
- NH4+; Saccharomyces cerevisiae [Baseer 1971]
- NH4Cl (25% residual activity at 10 mM); Aspergillus ochraceus [Guimaraes 2007]
- NH4Cl (36.6% residual activity at 10 mM); Aspergillus terreus [Giraldo 2014]
- NH4F (51.3% residual activity at 10 mM); Aspergillus terreus [Giraldo 2014]
- Ni2+; Azotobacter chroococcum, Elsholtzia haichowensis [De la Vega 1991, Xu 2015]
- Ni2+ (5 mM, 52% loss of activity); Elsholtzia haichowensis [Liu 2015]
- Ni2+ (NiCl2); Corynebacterium glutamicum, Saccharum officinarum [Yamamoto 1986, Batta 1991]
- Ni2+ (inhibits native invertase INVB and invertase INVB expressed in Pichia pastoris under the control of the strong AOX1 promoter); Zymomonas mobilis [Perez de los Santos 2016]
- Nicotiana tabacum cell wall inhibitor of fructosidase (cell-wall invertase: 28% activity of control; vacuolar invertase: 59% activity of control); Cichorium intybus [Kusch 2009]
- Nicotiana tabacum vacuolar inhibitor of fructosidase (cell-wall invertase: 52% activity of control); Cichorium intybus [Kusch 2009]
- Nicotine; Nicotiana glauca [Rojo 1998]
- NO3-; Aspergillus niger [Rubio 1995]
- Nornicotine; Nicotiana glauca [Rojo 1998]
- p-chloromercuribenzoate; Bifidobacterium longum subsp. infantis [Lincoln 2017]
- p-mercuribenzoate; Saccharomyces cerevisiae [Neumann 1967]
- Pb2+; Elsholtzia haichowensis [Xu 2015]
- Pb2+ (5 mM, 48% loss of activity); Elsholtzia haichowensis [Liu 2015]
- Pb2+ (strong inhibition); Portulaca oleracea [Abdou 2004]
- PCMB; Clostridium perfringens, Carica papaya, Vitis vinifera, Solanum lycopersicum, Triticum aestivum, Lilium auratum, Fusarium oxysporum, Ricinus communis [Ishimoto 1997, Lopez 1988, Ishikawa 1989, Nakagawa 1971, Krishnan 1985, Singh 1984, Nishizawa 1980, Prado 1985]
- PCMB (0.002 mM, 21% inhibition of invertase I, 79% inhibition of invertase II); Avena sativa [Pressey 1980]
- PCMB (0.1 mM, 94% inhibition of the CM-cellulose adsorbed enzyme, enzyme embedded within a polyacrylamide gel is inhibited 16.7%); Solanum lycopersicum [Nakagawa 1975]
- PCMB (0.1 mM, significant inhibition); Phytophthora megasperma [West 1980]
- PCMB (1 mM, 80% inhibition of beta-fructofuranosidase activity, 65% inhibition of invertase activity); Bifidobacterium longum subsp. infantis [Warchol 2002]
- PCMB (10 mM, 90% inhibition); Aspergillus ochraceus [Ghosh 2001]
- PCMB (6 mM, complete inhibition); Aspergillus niger [Rubio 1995]
- phosphate; Aspergillus niger [Rubio 1995]
- PMSF (0.5 mM, 20% inhibition of isozyme IT I, 60% inhibition of isozyme IT II); Phyllostachys edulis [Liu 2006]
- polyethylene ethanol (65.48% residual activity at 0.5% (v/v)); Aspergillus japonicus [Wang 2006]
- protein C/VIF-RP (i.e. vacuole inhibitor protein of beta-fructosidase related proteins, amino acid sequence comparison); Glycine max, Ipomoea batatas [Rausch 2004]
- protein C/VIF-RP1-4 (i.e. vacuole inhibitor protein of beta-fructosidase related proteins, 4 different amino acid sequences); Zea mays [Rausch 2004]
- protein CIF (i.e. cell wall inhibitor protein of beta-fructosidase, endogenous, nonglycosylated, specific inhibitor of the invertase, DNA and amino acid sequence determination and analysis, strong expression in flowers, in ovary, stamen, and petals, co-expression with the enzyme in leaves and cell suspension culture, properties, expression regulation in response to abscisic acid and polyethylene glycol, overview); Nicotiana tabacum [Rausch 2004]
- protein CIF (i.e. cell wall inhibitor protein of beta-fructosidase, endogenous, specific inhibitor of the invertase); Citrus unshiu [Rausch 2004]
- protein CIF (i.e. cell wall inhibitor protein of beta-fructosidase, endogenous, specific inhibitor of the invertase, DNA and amino acid sequence determination and analysis, dendrogram, properties, overview); Arabidopsis thaliana [Rausch 2004]
- protein CIF (i.e. cell wall inhibitor protein of beta-fructosidase, endogenous, specific inhibitor of the invertase, high expression in cell culture); Daucus carota, Oxybasis rubra [Rausch 2004]
- protein VIF (i.e. vacuole inhibitor protein of beta-fructosidase, endogenous, specific inhibitor of the invertase); Citrus unshiu [Rausch 2004]
- protein VIF (i.e. vacuole inhibitor protein of beta-fructosidase, endogenous, specific inhibitor of the invertase, DNA and amino acid sequence determination and analysis, dendrogram, properties, overview); Arabidopsis thaliana [Rausch 2004]
- protein VIF (i.e. vacuole inhibitor protein of beta-fructosidase, endogenous, specific inhibitor of the invertase, DNA and amino acid sequence determination and analysis, strong expression in roots, properties, overview); Nicotiana tabacum [Rausch 2004]
- pyridoxal; Carica papaya, Ricinus communis [Lopez 1988, Prado 1985]
- pyridoxal (1 mM, 15% inhibition); Triticum aestivum [Krishnan 1985]
- pyridoxal (1 mM, 65% inhibition of invertase I, 25% inhibition of invertase II); Avena sativa [Pressey 1980]
- pyridoxal (invertase I is more than 2fold more resistant than invertase IIA and IIB); Hordeum vulgare [Obenland 1993]
- pyridoxal 5'-phosphate; Azotobacter chroococcum [De la Vega 1991]
- pyridoxal hydrochloride; Nicotiana glauca [Rojo 1998]
- pyridoxamine; Carica papaya, Azotobacter chroococcum [Lopez 1988, De la Vega 1991]
- pyridoxamine (10 mM, 28% inhibition of invertase I, 65% inhibition of invertase II); Avena sativa [Pressey 1980]
- pyridoxamine (10 mM, 85% inhibition); Triticum aestivum [Krishnan 1985]
- pyridoxine; Carica papaya, Ricinus communis [Lopez 1988, Prado 1985]
- pyridoxine (2.5 mM, 24% inhibition); Triticum aestivum [Krishnan 1985]
- pyridoxine (2.5 mM, 70% inhibition of invertase I, 20% inhibition of invertase II); Avena sativa [Pressey 1980]
- pyridoxine (5 mM, 48% inhibition of isozyme IT I, 75% inhibition of isozyme IT II); Phyllostachys edulis [Liu 2006]
- pyridoxine hydrochloride; Nicotiana glauca [Rojo 1998]
- SDS; Fusarium oxysporum, Saccharum officinarum [Nishizawa 1980, del Rosario 1977, Batta 1991]
- SDS (2 mM, 89.5% loss of activity); Aspergillus terreus [de Almeida 2018a, de Almeida 2018b]
- SDS (complete inhibition at 1 mM); Bifidobacterium animalis subsp. lactis [Janer 2004]
- SO42-; Aspergillus niger [Rubio 1995]
- Sodium dodecyl sulfate (10 mM, no residual activity); Bifidobacterium adolescentis [Omori 2010]
- sodium metasilicate; Saccharum officinarum [Batta 1991]
- Sodium sulfate (0.1 M, partial, intracellular enzyme); Saccharomyces cerevisiae [Goldstein 1975]
- SolyVIF (non-competitive inhibition); Solanum lycopersicum [Tauzin 2014]
- sorbitol (inhibitory action at 30 and 40% solution); Cyberlindnera jadinii [Gangadhara 2008]
- sucrose; Zymomonas mobilis [Vallejo-Becerra 2008]
- sucrose (increase of the sucrose concentration from 2.5 mM to 1 M results in decreased hydrolysis activity); Aspergillus niger [Goosen 2007]
- sucrose (invertase INVA expressed in Pichia pastoris under the control of the strong AOX1 promoter and invertase INVB expressed in Pichia pastoris under the control of the strong AOX1 promoter are highly active at sucrose concentrations of up to 400 and 300 mM, respectively); Zymomonas mobilis [Perez de los Santos 2016]
- sucrose (substrate inhibition above 100 mM); Carica papaya [Lopez 1988]
- sucrose (substrate inhibition, 400 mM: 10% inhibition of isozyme IT I, 20% inhibition of isozyme IT II, 1 M: 10% inhibition of isozyme IT I, 62% inhibition of isozyme IT II); Phyllostachys edulis [Liu 2006]
- sucrose (substrate inhibition, but retains 50% activity up to 1 M sucrose); uncultured bacterium [Du 2010]
- sucrose (the intact enzyme is inhibited at sucrose concentrations in excess of 0.1 M); Saccharomyces cerevisiae [Mirzarakhmetova 2006]
- trans-aconitic acid; Ricinus communis [Prado 1985]
- trehalose (50 mM, 23% inhibition); Tropaeolum majus [Isla 1988]
- Tris; Clostridium perfringens, Carica papaya [Ishimoto 1997, Lopez 1988]
- Tris (10 mM, 87% inhibition; 1 mM, 74% inhibition); Helianthus tuberosus [Szarka 2008]
- Tris hydrochloride; Nicotiana glauca [Rojo 1998]
- Tris-HCl (Tris-HCl does not affect acid invertase activity up to 14 mM, 10 mM Tris-HCl inhibits alkaline invertase activity by about 50%); Pisum sativum [Kim 2010]
- turanose (20 mM, complete inhibition); Tropaeolum majus [Isla 1988]
- Tween 80 (46.76% residual activity at 0.2% (v/v)); Aspergillus japonicus [Wang 2006]
- Urea (2 M, 29% residual activity); Thermotoga neapolitana [Dipasquale 2009]
- Urea (2 mM); Thermotoga neapolitana [Lincoln 2017]
- Urea (4 M); Fusarium solani [Bhatti 2006]
- UTP (inhibition of neutral invertase, no inhibition of alkaline invertase); Daucus carota [Lee 1996]
- vacuolar invertase inhibitor 2; Solanum tuberosum [McKenzie 2013]
- WO42 (about 25% residual activity at 10 mM); Zygosaccharomyces bailii [Arez 2014]
- xylitol (inhibitory action at 35 and 40% solution); Cyberlindnera jadinii [Gangadhara 2008]
- Zn(NO3)2 (66.2% residual activity at 10 mM); Aspergillus terreus [Giraldo 2014]
- Zn2+; Carica papaya, Ricinus communis, Prunus persica, Azotobacter chroococcum, Elsholtzia haichowensis [Lopez 1988, Prado 1985, Moriguchi 1991, De la Vega 1991, Xu 2015]
- Zn2+ (1 mM ZnCl2); Thermotoga maritima [Liebl 1998]
- Zn2+ (1 mM, 26% inhibition of beta-fructofuranosidase activity, 13% inhibition of invertase activity); Bifidobacterium longum subsp. infantis [Warchol 2002]
- Zn2+ (1 mM, no inhibition of isozyme IT I, 86% inhibition of isozyme IT II); Phyllostachys edulis [Liu 2006]
- Zn2+ (19% residual activity at 10 mM); Aspergillus ochraceus [Guimaraes 2007]
- Zn2+ (2 mM, 0.8% residual activity); Thermotoga neapolitana [Dipasquale 2009]
- Zn2+ (5 mM, 38% loss of activity); Elsholtzia haichowensis [Liu 2015]
- Zn2+ (56% inhibition at 1 mM); Bifidobacterium animalis subsp. lactis [Janer 2004]
- Zn2+ (ZnSO4); Corynebacterium glutamicum, Cicer arietinum [Yamamoto 1986, Asthir 1997]
- Zn2+ (about 80% residual activity at 10 mM); Zygosaccharomyces bailii [Arez 2014]
- Zn2+ (inhibitory); Aspergillus fumigatus, Penicillium brevicompactum [Uma 2010]
- Zn2+ (inhibits native invertase INVB and invertase INVB expressed in Pichia pastoris under the control of the strong AOX1 promoter); Zymomonas mobilis [Perez de los Santos 2016]
- Zn2+ (slight inhibition); Beta vulgaris, Portulaca oleracea [Masuda 1987, Abdou 2004]
- Zn2+ (slightly inhibitory); Uromyces viciae-fabae [Voegele 2006]
- ZnCl2 (0.1 mM, 84% inhibition; 1 mM, 100% inhibition); Helianthus tuberosus [Szarka 2008]
- ZnSO4 (2 mM); Thermotoga neapolitana [Lincoln 2017]
- ZnSO4 (65.6% residual activity at 0.5 mM); Aspergillus japonicus [Wang 2006]

References:
[Duan 1993] Duan, K.J.; Sheu, D.C.; Chen, J.S. Purification and characterization of beta-fructofuranosidase from Aspergillus japonicus TIT-KJ1 (1993), Biosci. Biotechnol. Biochem., 57, 1811-1815.
[Neumann 1967] Neumann, N.P.; Lampen, J.O. Purification and properties of yeast invertase (1967), Biochemistry, 6, 468-475.
[Ishimoto 1997] Ishimoto, M.; Nakamura, A. Purification and properties of beta-fructofuranosidase from Clostridium perfringens (1997), Biosci. Biotechnol. Biochem., 61, 599-603.
[Goldstein 1975] Goldstein, A.; Lampen, J.O. beta-D-Fructofuranoside fructohydrolase from yeast (1975), Methods Enzymol., 42C, 504-511.
[Lopez 1988] Lopez, M.E.; Vattuone, M.A.; Sampietro, A.R. Partial purification and properties of invertase from Carica papaya fruits (1988), Phytochemistry, 27, 3077-3081.
[Baseer 1971] Baseer, A.; Shall, S. Properties of the internal invertase of yeast, Saccharomyces cerevisiae (1971), Biochim. Biophys. Acta, 250, 192-202.
[Ishikawa 1989] Ishikawa, N.; Nakagawa, H.; Ogura, N. Isoforms of invertase in grape berries (1989), Agric. Biol. Chem., 53, 837-838.
[Nakagawa 1971] Nakagawa, H.; Kawasaki, Y.; Ogura, N.; Takehana, H. Purification and some properties of two types of beta-fructofuranosidase from tomato fruit (1971), Agric. Biol. Chem., 36, 18-26.
[Masuda 1987] Masuda, H.; Takahashi, T.; Sugawara, S. The occurence and properties of alkaline invertase in mature roots of sugar beets (1987), Agric. Biol. Chem., 51, 2309-2314.
[Krishnan 1985] Krishnan, H.B.; Blanchette, J.T.; Okita, T.W. Wheat invertases. Characterization of cell wall-bound and soluble forms (1985), Plant Physiol., 78, 241-245.
[Singh 1984] Singh, M.B.; Knox, R.B. Invertases of lilium pollen. Characterization and activity during in vitro germination (1984), Plant Physiol., 74, 510-515.
[Nishizawa 1980] Nishizawa, M.; Maruyama, Y.; Nakamura, M. Purification and characterization of invertase isoenzymes from Fusarium oxysporum (1980), Agric. Biol. Chem., 44, 489-498.
[del Rosario 1977] del Rosario, E.J.; Santisopasri, V. Characterization and inhibition of invertases in sugar cane juice (1977), Phytochemistry, 16, 443-445.
[Nakagawa 1975] Nakagawa, H.; Arao, T.; Matsuzawa, T.; Ito, S.; Ogura, N.; Takehana, H. Comparison of the properties of tomato beta-fructofuranosidase embedded within a polyacrylamide gel and adsorbed on CM-cellulose (1975), Agric. Biol. Chem., 39, 1-5.
[Isla 1988] Isla, M.I.; Vattuone, M.A.; Gutierrez, M.I.; Sampietro, A.R. Acid invertase from Tropaeolum leaves (1988), Phytochemistry, 27, 1993-1998.
[Yamamoto 1986] Yamamoto, K.; Kitamoto, Y.; Ohata, N.; Isshiki, S.; Ichikawa, Y. Purification and properties of invertase from a glutamate-producing bacterium (1986), J. Ferment. Technol., 64, 285-291.
[Prado 1985] Prado, F.E.; Vattuone, M.A.; Fleischmacher, O.L.; Sampietro, A.R. Purification and characterization of Ricinus communis invertase (1985), J. Biol. Chem., 260, 4952-4957.
[West 1980] West, C.; Wade, M.; McMillan III, C.; Albersheim, P. Purification and properties of invertases extractable from Phytophthora megasperma var. sojae mycelia (1980), Arch. Biochem. Biophys., 201, 25-35.
[Pressey 1980] Pressey, R.; Avants, J.K. Invertases in oat seedlings (1980), Plant Physiol., 65, 135-140.
[Quiroga 1995] Quiroga, E.N.; Vattuone, M.A.; Sampietro, A.R. Purification and characterization of the invertase from Pycnoporus sanguineus (1995), Biochim. Biophys. Acta, 1251, 75-80.
[Cuezzo de Gines 2000] Cuezzo de Gines, S.; Maldonado, M.C.; Font de Valdez, G. Purification and characterization of invertase from Lactobacillus reuteri CRL 1100 (2000), Curr. Microbiol., 40, 181-184.
[Liebl 1998] Liebl, W.; Brem, D.; Gotschlich, A. Analysis of the gene for beta-fructosidase (invertase, inulinase) of the hyperthermophilic bacterium Thermotoga maritima, and characterization of the enzyme expressed in Escherichia coli (1998), Appl. Microbiol. Biotechnol., 50, 55-64.
[Lee 1996] Lee, H.S.; Sturm, A. Purification and characterization of neutral and alkaline invertase from carrot (1996), Plant Physiol., 112, 1513-1522.
[Moriguchi 1991] Moriguchi, T.; Sanada, T.; Yamaki, S. Properties of acid invertase purified from peach fruits (1991), Phytochemistry, 30, 95-97.
[Weil 1990] Weil, M.; Rausch, T. Cell wall invertase in tobacco crown gall cells. Enzyme properties and regulation by auxin (1990), Plant Physiol., 94, 1575-1581.
[Obenland 1993] Obenland, D.M.; Simmen, U.; Boller, T.; Wiemken, A. Purification and characterization of three soluble invertases from barley (Hordeum vulgare L.) leaves (1993), Plant Physiol., 101, 1331-1339.
[Miller 1994] Miller, W.B.; Ranwala, A.P. Characterization and localization of three soluble invertase forms from Lilium longiflorum flower buds (1994), Physiol. Plant., 92, 247-253.
[Batta 1991] Batta, S.K.; Singh, J.; Sharma, K.P.; Singh, R. Kinetic properties and inhibition of soluble acid invertase from sugarcane juice (1991), Plant Physiol. Biochem., 29, 415-419.
[Rojo 1998] Rojo, H.P.; Quiroga, E.N.; Vattuone, M.A.; Sampietro, A.R. Nicotiana glauca invertase: characterization and effects of endogenous alkaloids (1998), Phytochemistry, 49, 965-969.
[Chen 1992] Chen, J.Q.; Black, C.C. Biochemical and immunological properties of alkaline invertase isolated from sprouting soybean hypocotyls (1992), Arch. Biochem. Biophys., 295, 61-69.
[De la Vega 1991] De la Vega, M.G.; Cejudo, F.J.; Paneque, A. Purification and properties of an extracellular invertase from Azotobacter chroococcum (1991), Enzyme Microb. Technol., 13, 267-271.
[Asthir 1997] Asthir, B.; Singh, R. Purification and characterization of neutral invertase from chickpea nodules (1997), Indian J. Biochem. Biophys., 24, 529-534.
[Rubio 1995] Rubio, M.C.; Maldonado, M.C. Purification and characterization of invertase from Aspergillus niger (1995), Curr. Microbiol., 31, 80-83.
[Pilgrim 2001] Pilgrim, A.; Kawase, M.; Ohashi, M.; Fujita, K.; Murakami, K.; Hashimoto, K. Reaction kinetics and modeling of the enzyme-catalyzed production of lactosucrose using beta-fructofuranosidase from Arthrobacter sp. K-1 (2001), Biosci. Biotechnol. Biochem., 65, 758-765.
[Westphal 2003] Westphal, S.; Kolarich, D.; Foetisch, K.; Lauer, I.; Altmann, F.; Conti, A.; Crespo, J.F.; Rodriguez, J.; Enrique, E.; Vieths, S.; Scheurer, S. Molecular characterization and allergenic activity of Lyc e 2 (beta-fructofuranosidase), a glycosylated allergen of tomato (2003), Eur. J. Biochem., 270, 1327-1337.
[Ghosh 2001] Ghosh, K.; Dhar, A.; Samanta, T.B. Purification and characterization of an invertase produced by Aspergillus ochraceus TS (2001), Indian J. Biochem. Biophys., 38, 180-185.
[Warchol 2002] Warchol, M.; Perrin, S.; Grill, J.P.; Schneider, F. Characterization of a purified beta-fructofuranosidase from Bifidobacterium infantis ATCC 15697 (2002), Lett. Appl. Microbiol., 35, 462-467.
[Rausch 2004] Rausch, T.; Greiner, S. Plant protein inhibitors of invertases (2004), Biochim. Biophys. Acta, 1696, 253-261.
[Abdou 2004] Abdou, H.M. Purification and properties of invertase from Portulaca oleracea plant (2004), Egypt. J. Biotechnol., 16, 317-330.
[Liu 2006] Liu, C.; Huang, L.; Chang, C.; Sung, H. Purification and characterization of soluble invertases from suspension-cultured bamboo (Bambusa edulis) cells (2006), Food Chem., 96, 621-631.
[Janer 2004] Janer, C.; Rohr, L.M.; Pelaez, C.; Laloi, M.; Cleusix, V.; Requena, T.; Meile, L. Hydrolysis of oligofructoses by the recombinant beta-fructofuranosidase from Bifidobacterium lactis (2004), Syst. Appl. Microbiol., 27, 279-285.
[Mirzarakhmetova 2006] Mirzarakhmetova, D.T.; Rakhimov, M.M.; Abdurazakova, S.K.; Akhmedova, Z.R. Enzymatic conversion of invertase substrates in a water-organic medium (2006), Appl. Biochem. Microbiol., 42, 150-155.
[Guimaraes 2007] Guimaraes, L.H.; Terenzi, H.F.; Polizeli, M.d.; Jorge, J.A. Production and characterization of a thermostable extracellular beta-D-fructofuranosidase produced by Aspergillus ochraceus with agroindustrial residues as carbon sources (2007), Enzyme Microb. Technol., 42, 52-57.
[Goosen 2007] Goosen, C.; Yuan, X.L.; van Munster, J.M.; Ram, A.F.; van der Maarel, M.J.; Dijkhuizen, L. Molecular and biochemical characterization of a novel intracellular invertase from Aspergillus niger with transfructosylating activity (2007), Eukaryot. Cell, 6, 674-681.
[Bhatti 2006] Bhatti, H.N.; Asgher, M.; Abbas, A.; Nawaz, R.; Sheikh, M.A. Studies on kinetics and thermostability of a novel acid invertase from Fusarium solani (2006), J. Agric. Food Chem., 54, 4617-4623.
[Wang 2006] Wang, L.; Zhou, H. ISOLATION AND IDENTIFICATION OF A NOVEL ASPERGILLUS JAPONICUS JN19 PRODUCING ?-FRUCTOFURANOSIDASE AND CHARACTERIZATION OF THE ENZYME (2006), J. Food Biochem., 30, 641-658.
[Voegele 2006] Voegele, R.T.; Wirsel, S.; Moell, U.; Lechner, M.; Mendgen, K. Cloning and characterization of a novel invertase from the obligate biotroph Uromyces fabae and analysis of expression patterns of host and pathogen invertases in the course of infection (2006), Mol. Plant Microbe Interact., 19, 625-634.
[Reca 2008] Reca, I.B.; Brutus, A.; DAvino, R.; Villard, C.; Bellincampi, D.; Giardina, T. Molecular cloning, expression and characterization of a novel apoplastic invertase inhibitor from tomato (Solanum lycopersicum) and its use to purify a vacuolar invertase (2008), Biochimie, 90, 1611-1623.
[Vallejo-Becerra 2008] Vallejo-Becerra, V.; Vasquez-Bahena, J.M.; Santiago-Hernandez, J.A.; Hidalgo-Lara, M.E. Immobilization of the recombinant invertase INVB from Zymomonas mobilis on Nylon-6 (2008), J. Ind. Microbiol. Biotechnol., 35, 1289-1295.
[Kusch 2009] Kusch, U.; Harms, K.; Rausch, T.; Greiner, S. Inhibitors of plant invertases do not affect the structurally related enzymes of fructan metabolism (2009), New Phytol., 181, 601-612.
[Szarka 2008] Szarka, A.; Horemans, N.; Passarella, S.; Tarcsay, A.; Orsi, F.; Salgo, A.; Banhegyi, G. Demonstration of an intramitochondrial invertase activity and the corresponding sugar transporters of the inner mitochondrial membrane in Jerusalem artichoke (Helianthus tuberosus L.) tubers (2008), Planta, 228, 765-775.
[Gangadhara 2008] Gangadhara, A.R.; Ramesh Kumar, P.; Prakash, V. Influence of polyols on the stability and kinetic parameters of invertase from Candida utilis: correlation with the conformational stability and activity (2008), Protein J., 27, 440-449.
[Omori 2010] Omori, T.; Ueno, K.; Muramatsu, K.; Kikuchi, M.; Onodera, S.; Shiomi, N. Characterization of recombinant beta-fructofuranosidase from Bifidobacterium adolescentis G1 (2010), Chem. Cent. J., 4, 09.
[Dipasquale 2009] Dipasquale, L.; Gambacorta, A.; Siciliano, R.A.; Mazzeo, M.F.; Lama, L. Purification and biochemical characterization of a native invertase from the hydrogen-producing Thermotoga neapolitana (DSM 4359) (2009), Extremophiles, 13, 345-354.
[Jin 2009] Jin, Y.; Ni, D.A.; Ruan, Y.L. Posttranslational elevation of cell wall invertase activity by silencing its inhibitor in tomato delays leaf senescence and increases seed weight and fruit hexose level (2009), Plant Cell, 21, 2072-2089.
[Uma 2010] Uma, C.; Kumar, K. Purification and characterization of invertase from Aspergillus fumigatus and Penicillium brevicompactum (2010), Biosci. Biotechnol. Res. Asia, 7, 347-352.
[Kim 2010] Kim, D.; Park, S.Y.; Chung, Y.; Park, J.; Lee, S.; Lee, T.K. Biochemical characterization of soluble acid and alkaline invertases from shoots of etiolated pea seedlings (2010), J. Integr. Plant Biol., 52, 536-548.
[Du 2010] Du, L.; Pang, H.; Hu, Y.; Wei, Y.; Huang, R. Expression and characterization in E. coli of a neutral invertase from a metagenomic library (2010), World J. Microbiol. Biotechnol., 26, 419-428.
[Arez 2014] Arez, B.F.; Alves, L.; Paixao, S.M. Production and characterization of a novel yeast extracellular invertase activity towards improved dibenzothiophene biodesulfurization (2014), Appl. Biochem. Biotechnol., 174, 2048-2057.
[Tauzin 2014] Tauzin, A.S.; Sulzenbacher, G.; Lafond, M.; Desseaux, V.; Reca, I.B.; Perrier, J.; Bellincampi, D.; Fourquet, P.; Leveque, C.; Giardina, T. Functional characterization of a vacuolar invertase from Solanum lycopersicum: post-translational regulation by N-glycosylation and a proteinaceous inhibitor (2014), Biochimie, 101, 39-49.
[Li 2012] Li, Z.; Palmer, W.; Martin, A.; Wang, R.; Rainsford, F.; Jin, Y.; Patrick, J.; Yang, Y.; Ruan, Y. High invertase activity in tomato reproductive organs correlates with enhanced sucrose import into, and heat tolerance of, young fruit (2012), J. Exp. Bot., 63, 1155-1166.
[McKenzie 2013] McKenzie, M.J.; Chen, R.K.; Harris, J.C.; Ashworth, M.J.; Brummell, D.A. Post-translational regulation of acid invertase activity by vacuolar invertase inhibitor affects resistance to cold-induced sweetening of potato tubers (2013), Plant Cell Environ., 36, 176-185.
[Giraldo 2014] Giraldo, M.A.; Goncalves, H.B.; Furriel, R.d.o.s..P.; Jorge, J.A.; Guimaraes, L.H. Characterization of the co-purified invertase and beta-glucosidase of a multifunctional extract from Aspergillus terreus (2014), World J. Microbiol. Biotechnol., 30, 1501-1510.
[Liu 2015] Liu, C.; Xu, Z.; Cai, S.; Zhang, L.; Xiong, Z. cDNA cloning, heterologous expression and characterization of a cell wall invertase from copper tolerant population of Elsholtzia haichowensis (2015), Biologia, 70, 1063-1069 .
[Perez de los Santos 2016] Perez de los Santos, A.I.; Cayetano-Cruz, M.; Gutierrez-Anton, M.; Santiago-Hernandez, A.; Plascencia-Espinosa, M.; Farres, A.; Hidalgo-Lara, M.E. Improvement of catalytical properties of two invertases highly tolerant to sucrose after expression in Pichia pastoris. Effect of glycosylation on enzyme properties (2016), Enzyme Microb. Technol., 83, 48-56 .
[Lincoln 2017] Lincoln, L.; More, S.S. Bacterial invertases Occurrence, production, biochemical characterization, and significance of transfructosylation (2017), J. Basic Microbiol., 57, 803-813 .
[de Almeida 2018a] de Almeida, M.; Guimaraes, V.; Falkoski, D.; de Camargo, B.; Fontes-Santana, G.; Maitan-Alfenas, G.; de Rezende, S. Purification and characterization of an invertase and a transfructosylase from Aspergillus terreus (2018), J. Food Biochem., 42, e12551.
[Xu 2015] Xu, Z.; Liu, C.; Cai, S.; Zhang, L.; Xiong, Z. Heterologous expression and comparative characterization of vacuolar invertases from Cu-tolerant and non-tolerant populations of Elsholtzia haichowensis (2015), Plant Cell Rep., 34, 1781-1790 .
[de Almeida 2018b] de Almeida, M.; Guimaraes, V.; Falkoski, D.; de Camargo, B.; Fontes-Santana, G.; Maitan-Alfenas, G.; de Rezende, S. Purification and characterization of an invertase and a transfructosylase from Aspergillus terreus (2018), J. Food Biochem., 42, e12551 .